MNXR170961: reaction in the MetaNetX namespace

Reaction: holo-[2-methylbutanoate polyketide synthase] (MNXM1090006) + mevinic carboxylate (MNXM746661) = (S)-2-methylbutanoyl-[2-methylbutanoate polyketide synthase] (MNXM1090007) + ML-236A carboxylate (MNXM746660)
Not balanced or not checked.
Compounds:
- holo-[2-methylbutanoate polyketide synthase] (MNXM1090006; rheaG:10260)
- mevinic carboxylate (MNXM746661; chebi:142050), C23H35O6, charge -1, SMILES CC[C@H](C)C(=O)O[C@H]1CCC=C2C=C[C@H](C)[C@H](CC[C@@H](O)C[C@@H](O)CC(=O)[O-])[C@H]21
- (S)-2-methylbutanoyl-[2-methylbutanoate polyketide synthase] (MNXM1090007; rheaG:10261)
- ML-236A carboxylate (MNXM746660; chebi:142048), C18H27O5, charge -1, SMILES C[C@H]1C=CC2=CCC[C@H](O)[C@@H]2[C@H]1CC[C@@H](O)C[C@@H](O)CC(=O)[O-]

The same reaction in each source database:
- Rhea 57636: ML-236A carboxylate + (S)-2-methylbutanoyl-[2-methylbutanoate polyketide synthase] = mevinic carboxylate + holo-[2-methylbutanoate polyketide synthase]
